Pathway: peptidoglycan biosynthesis
Organism: Lactobacillus delbrueckii subsp. bulgaricus (strain ATCC BAA-365 / Lb-18)

Class: Cell wall biogenesis

Member: D-alanine--D-alanine ligase, gene ddl (LBUL_0161), UniProt Q04CI2, EC 6.3.2.4
  2 D-alanine + ATP = D-alanyl-D-alanine + ADP + phosphate + H(+) [RHEA:11224]
  Cofactors: Mg(2+), Mn(2+)
  Location: Cytoplasm
  Evidence for the pathway: by sequence model
Member: Phospho-N-acetylmuramoyl-pentapeptide-transferase, gene mraY (LBUL_0672), UniProt Q04B74, EC 2.7.8.13
  UDP-N-acetyl-alpha-D-muramoyl-L-alanyl-gamma-D-glutamyl-L-lysyl-D-alanyl-D-alanine + di-trans,octa-cis-undecaprenyl phosphate = Mur2Ac(oyl-L-Ala-gamma-D-Glu-L-Lys-D-Ala-D-Ala)-di-trans,octa-cis-undecaprenyl diphosphate + UMP [RHEA:21920]
  Cofactors: Mg(2+)
  Location: Cell membrane; Multi-pass membrane protein
  Function: Catalyzes the initial step of the lipid cycle reactions in the biosynthesis of the cell wall peptidoglycan: transfers peptidoglycan precursor phospho-MurNAc-pentapeptide from UDP-MurNAc-pentapeptide onto the lipid carrier undecaprenyl phosphate, yielding undecaprenyl-pyrophosphoryl-MurNAc-pentapeptide, known as lipid I.
  Evidence for the pathway: by sequence model
Member: UDP-N-acetylenolpyruvoylglucosamine reductase, gene murB (LBUL_0577), UniProt Q04BG3, EC 1.3.1.98
  UDP-N-acetyl-alpha-D-muramate + NADP(+) = UDP-N-acetyl-3-O-(1-carboxyvinyl)-alpha-D-glucosamine + NADPH + H(+) [RHEA:12248]
  Cofactors: FAD
  Location: Cytoplasm
  Function: Cell wall formation.
  Evidence for the pathway: by sequence model
Member: UDP-N-acetylmuramate--L-alanine ligase, gene murC (LBUL_1413), UniProt Q049E9, EC 6.3.2.8
  UDP-N-acetyl-alpha-D-muramate + L-alanine + ATP = UDP-N-acetyl-alpha-D-muramoyl-L-alanine + ADP + phosphate + H(+) [RHEA:23372]
  Location: Cytoplasm
  Evidence for the pathway: by sequence model
Member: UDP-N-acetylmuramoylalanine--D-glutamate ligase, gene murD (LBUL_0673), UniProt Q04B73, EC 6.3.2.9
  UDP-N-acetyl-alpha-D-muramoyl-L-alanine + D-glutamate + ATP = UDP-N-acetyl-alpha-D-muramoyl-L-alanyl-D-glutamate + ADP + phosphate + H(+) [RHEA:16429]
  Location: Cytoplasm
  Evidence for the pathway: by sequence model
Member: UDP-N-acetylmuramyl-tripeptide synthetase, gene murE (LBUL_1891), UniProt Q047T2, EC 6.3.2.-
  Location: Cytoplasm
  Function: Catalyzes the addition of an amino acid to the nucleotide precursor UDP-N-acetylmuramoyl-L-alanyl-D-glutamate (UMAG) in the biosynthesis of bacterial cell-wall peptidoglycan.
  Evidence for the pathway: by sequence model
Member: UDP-N-acetylglucosamine--N-acetylmuramyl-(pentapeptide) pyrophosphoryl-undecaprenol N-acetylglucosamine transferase, gene murG (LBUL_0674), UniProt Q04B72, EC 2.4.1.227
  Mur2Ac(oyl-L-Ala-gamma-D-Glu-L-Lys-D-Ala-D-Ala)-di-trans,octa-cis-undecaprenyl diphosphate + UDP-N-acetyl-alpha-D-glucosamine = beta-D-GlcNAc-(1->4)-Mur2Ac(oyl-L-Ala-gamma-D-Glu-L-Lys-D-Ala-D-Ala)-di-trans,octa-cis-undecaprenyl diphosphate + UDP + H(+) [RHEA:23192]
  Location: Cell membrane; Peripheral membrane protein; Cytoplasmic side
  Function: Cell wall formation. Catalyzes the transfer of a GlcNAc subunit on undecaprenyl-pyrophosphoryl-MurNAc-pentapeptide (lipid intermediate I) to form undecaprenyl-pyrophosphoryl-MurNAc-(pentapeptide)GlcNAc (lipid intermediate II).
  Evidence for the pathway: by sequence model
